pyrimidine monooxygenase
Rhea reaction RHEA:31599

Enzyme classification: EC 1.14.99.46, pyrimidine monooxygenase
Equation: thymine + FMNH2 + NADH + O2 = (Z)-2-methylureidoacrylate + FMN + NAD(+) + H2O + H(+)
Left side:
- thymine: CHEBI:17821; formula C5H6N2O2, charge 0; SMILES Cc1c[nH]c(=O)[nH]c1=O
- FMNH2 [FMNH2(2−)]: CHEBI:57618; formula C17H21N4O9P, charge -2; SMILES Cc1cc2c(cc1C)N(C[C@H](O)[C@H](O)[C@H](O)COP(=O)([O-])[O-])c1[nH]c(=O)[nH]c(=O)c1N2
- NADH [NADH(2−)]: CHEBI:57945; formula C21H27N7O14P2, charge -2; SMILES NC(=O)C1=CN([C@@H]2O[C@H](COP(=O)([O-])OP(=O)([O-])OC[C@H]3O[C@@H](n4cnc5c(N)ncnc54)[C@H](O)[C@@H]3O)[C@@H](O)[C@H]2O)C=CC1
- O2 [dioxygen]: CHEBI:15379; formula O2, charge 0; SMILES O=O
Right side:
- (Z)-2-methylureidoacrylate: CHEBI:143783; formula C5H7N2O3, charge -1; SMILES C/C(=C/NC(N)=O)C(=O)[O-]
- FMN [FMN(3−)]: CHEBI:58210; formula C17H18N4O9P, charge -3; SMILES Cc1cc2nc3c(=O)[n-]c(=O)nc-3n(C[C@H](O)[C@H](O)[C@H](O)COP(=O)([O-])[O-])c2cc1C
- NAD(+) [NAD(1−)]: CHEBI:57540; formula C21H26N7O14P2, charge -1; SMILES NC(=O)c1ccc[n+]([C@@H]2O[C@H](COP(=O)([O-])OP(=O)([O-])OC[C@H]3O[C@@H](n4cnc5c(N)ncnc54)[C@H](O)[C@@H]3O)[C@@H](O)[C@H]2O)c1
- H2O [water]: CHEBI:15377; formula H2O, charge 0; SMILES O
- H(+) [hydron]: CHEBI:15378; formula H, charge 1; SMILES [H+]
Reaction SMILES (left to right): CC1=CNC(=O)NC1=O.CC1=C(C)C=C2C(=C1)NC1=C(NC(=O)NC1=O)N2C[C@H](O)[C@H](O)[C@H](O)COP(=O)([O-])[O-].NC(=O)C1=CN([C@@H]2O[C@H](COP(=O)([O-])OP(=O)([O-])OC[C@H]3O[C@@H](N4C=NC5=C4N=CN=C5N)[C@H](O)[C@@H]3O)[C@@H](O)[C@H]2O)C=CC1.O=O>>C/C(=C/NC(N)=O)C(=O)[O-].CC1=C(C)C=C2C(=C1)/N=C1/C(=O)[N-]C(=O)N=C1N2C[C@H](O)[C@H](O)[C@H](O)COP(=O)([O-])[O-].NC(=O)C1=CC=C[N+]([C@@H]2O[C@H](COP(=O)([O-])OP(=O)([O-])OC[C@H]3O[C@@H](N4C=NC5=C4N=CN=C5N)[C@H](O)[C@@H]3O)[C@@H](O)[C@H]2O)=C1.[H]O[H].[H+]
Status: approved, chemically balanced.
Cross-references: EcoCyc RXN-12886; MetaCyc RXN-12886; KEGG R09937
Comment: Multi-step reaction: RHEA:67852 + RHEA:62364 + RHEA:19761

Enzymes curated in Swiss-Prot (66 proteins, 66 organisms):
- Escherichia coli (strain K12): rutA, Pyrimidine monooxygenase RutA (P75898; experimental; PMID:20369853, PMID:28661684)
- Acinetobacter baylyi (strain ATCC 33305 / BD413 / ADP1): rutA, Pyrimidine monooxygenase RutA (Q6FFZ7; by sequence model)
- Agrobacterium fabrum (strain C58 / ATCC 33970) (Agrobacterium tumefaciens (strain C58)): rutA, Pyrimidine monooxygenase RutA (P58759)
- Bradyrhizobium sp. (strain BTAi1 / ATCC BAA-1182): rutA, Pyrimidine monooxygenase RutA (A5EB33; by sequence model)
- Caulobacter segnis (strain ATCC 21756 / DSM 7131 / JCM 7823 / NBRC 15250 / LMG 17158 / TK0059) (Mycoplana segnis): rutA, Pyrimidine monooxygenase RutA (D5VGV4; by sequence model)
- Caulobacter sp. (strain K31): rutA, Pyrimidine monooxygenase RutA (B0SW63; by sequence model)
- Caulobacter vibrioides (strain ATCC 19089 / CIP 103742 / CB 15) (Caulobacter crescentus): rutA, Pyrimidine monooxygenase RutA (Q9A4N2)
- Caulobacter vibrioides (strain NA1000 / CB15N) (Caulobacter crescentus): rutA, Pyrimidine monooxygenase RutA (B8H1Q4; by sequence model)
- Cronobacter sakazakii (strain ATCC BAA-894) (Enterobacter sakazakii): rutA, Pyrimidine monooxygenase RutA (A7ME52; by sequence model)
- Cronobacter turicensis (strain DSM 18703 / CCUG 55852 / LMG 23827 / z3032): rutA, Pyrimidine monooxygenase RutA (C9Y0S7; by sequence model)
- Enterobacter cloacae subsp. cloacae (strain ATCC 13047 / DSM 30054 / NBRC 13535 / NCTC 10005 / WDCM 00083 / NCDC 279-56): rutA, Pyrimidine monooxygenase RutA (D5CE32; by sequence model)
- Enterobacter sp. (strain 638): rutA, Pyrimidine monooxygenase RutA (A4W925; by sequence model)
- Escherichia coli (strain 55989 / EAEC): rutA, Pyrimidine monooxygenase RutA (B7LFC2; by sequence model)
- Escherichia coli (strain ATCC 33849 / DSM 4235 / NCIMB 12045 / K12 / DH1): rutA, Pyrimidine monooxygenase RutA (C9QZ64; by sequence model)
- Escherichia coli (strain ATCC 8739 / DSM 1576 / NBRC 3972 / NCIMB 8545 / WDCM 00012 / Crooks): rutA, Pyrimidine monooxygenase RutA (B1IV85; by sequence model)
- Escherichia coli (strain B / BL21-DE3): rutA, Pyrimidine monooxygenase RutA (C6EHJ5; by sequence model)
- Escherichia coli (strain B / REL606): rutA, Pyrimidine monooxygenase RutA (C6UFC3; by sequence model)
- Escherichia coli (strain K12 / DH10B): rutA, Pyrimidine monooxygenase RutA (B1X9D3; by sequence model)
- Escherichia coli (strain K12 / MC4100 / BW2952): rutA, Pyrimidine monooxygenase RutA (C4ZQE0; by sequence model)
- Escherichia coli (strain SE11): rutA, Pyrimidine monooxygenase RutA (B6I988; by sequence model)
- Escherichia coli (strain SMS-3-5 / SECEC): rutA, Pyrimidine monooxygenase RutA (B1LIZ3; by sequence model)
- Escherichia coli (strain UTI89 / UPEC): rutA, Pyrimidine monooxygenase RutA (Q1RDK5; by sequence model)
- Escherichia coli O103:H2 (strain 12009 / EHEC): rutA, Pyrimidine monooxygenase RutA (C8U5H4; by sequence model)
- Escherichia coli O111:H- (strain 11128 / EHEC): rutA, Pyrimidine monooxygenase RutA (C8UMM8; by sequence model)
- Escherichia coli O127:H6 (strain E2348/69 / EPEC): rutA, Pyrimidine monooxygenase RutA (B7UNZ5; by sequence model)
- Escherichia coli O139:H28 (strain E24377A / ETEC): rutA, Pyrimidine monooxygenase RutA (A7ZKB7; by sequence model)
- Escherichia coli O150:H5 (strain SE15): rutA, Pyrimidine monooxygenase RutA (D2NGI9; by sequence model)
- Escherichia coli O157:H7: rutA, Pyrimidine monooxygenase RutA (Q8XAU1)
- Escherichia coli O157:H7 (strain EC4115 / EHEC): rutA, Pyrimidine monooxygenase RutA (B5YU53; by sequence model)
- Escherichia coli O157:H7 (strain TW14359 / EHEC): rutA, Pyrimidine monooxygenase RutA (C6UPN4; by sequence model)
- Escherichia coli O17:K52:H18 (strain UMN026 / ExPEC): rutA, Pyrimidine monooxygenase RutA (B7N3G8; by sequence model)
- Escherichia coli O18:K1:H7 (strain IHE3034 / ExPEC): rutA, Pyrimidine monooxygenase RutA (D5CZH2; by sequence model)
- Escherichia coli O1:K1 / APEC: rutA, Pyrimidine monooxygenase RutA (A1A9R7; by sequence model)
- Escherichia coli O26:H11 (strain 11368 / EHEC): rutA, Pyrimidine monooxygenase RutA (C8TNC2; by sequence model)
- Escherichia coli O44:H18 (strain 042 / EAEC): rutA, Pyrimidine monooxygenase RutA (D3H125; by sequence model)
- Escherichia coli O45:K1 (strain S88 / ExPEC): rutA, Pyrimidine monooxygenase RutA (B7MIF9; by sequence model)
- Escherichia coli O55:H7 (strain CB9615 / EPEC): rutA, Pyrimidine monooxygenase RutA (D3QPK5; by sequence model)
- Escherichia coli O6:H1 (strain CFT073 / ATCC 700928 / UPEC): rutA, Pyrimidine monooxygenase RutA (Q8FJ41; by sequence model)
- Escherichia coli O6:K15:H31 (strain 536 / UPEC): rutA, Pyrimidine monooxygenase RutA (Q0TJ55; by sequence model)
- Escherichia coli O7:K1 (strain IAI39 / ExPEC): rutA, Pyrimidine monooxygenase RutA (B7NLB4; by sequence model)
- Escherichia coli O8 (strain IAI1): rutA, Pyrimidine monooxygenase RutA (B7M8Z7; by sequence model)
- Escherichia coli O81 (strain ED1a): rutA, Pyrimidine monooxygenase RutA (B7MTF5; by sequence model)
- Escherichia coli O9:H4 (strain HS): rutA, Pyrimidine monooxygenase RutA (A7ZYW7; by sequence model)
- Gillisella ampelina (strain ATCC BAA-846 / DSM 112012 / S4) (Agrobacterium vitis): rutA, Pyrimidine monooxygenase RutA (B9K4P2; by sequence model)
- Haliangium ochraceum (strain DSM 14365 / JCM 11303 / SMP-2): rutA, Pyrimidine monooxygenase RutA (D0LI58; by sequence model)
- Klebsiella pneumoniae subsp. pneumoniae (strain ATCC 700721 / MGH 78578): rutA, Pyrimidine monooxygenase RutA (A6T7A2; by sequence model)
- Klebsiella variicola (strain 342) (Klebsiella pneumoniae): rutA, Pyrimidine monooxygenase RutA (B5XXN0; by sequence model)
- Klebsiella variicola (strain At-22): rutA, Pyrimidine monooxygenase RutA (D3RKL0; by sequence model)
- Methylobacterium radiotolerans (strain ATCC 27329 / DSM 1819 / JCM 2831 / NBRC 15690 / NCIMB 10815 / 0-1): rutA, Pyrimidine monooxygenase RutA (B1M6B9; by sequence model)
- Methylorubrum extorquens (strain ATCC 14718 / DSM 1338 / JCM 2805 / NCIMB 9133 / AM1) (Methylobacterium extorquens): rutA, Pyrimidine monooxygenase RutA (C5B0U9; by sequence model)
- Methylorubrum extorquens (strain CM4 / NCIMB 13688) (Methylobacterium extorquens): rutA, Pyrimidine monooxygenase RutA (B7KWT7; by sequence model)
- Methylorubrum extorquens (strain DSM 6343 / CIP 106787 / DM4) (Methylobacterium extorquens): rutA, Pyrimidine monooxygenase RutA (C7CM36; by sequence model)
- Methylorubrum extorquens (strain PA1) (Methylobacterium extorquens): rutA, Pyrimidine monooxygenase RutA (A9W3I1; by sequence model)
- Methylorubrum populi (strain ATCC BAA-705 / NCIMB 13946 / BJ001) (Methylobacterium populi): rutA, Pyrimidine monooxygenase RutA (B1ZB15; by sequence model)
- Pantoea ananatis (strain LMG 20103): rutA, Pyrimidine monooxygenase RutA (D4GEU4; by sequence model)
- Pseudomonas savastanoi pv. phaseolicola (strain 1448A / Race 6) (Pseudomonas syringae pv. phaseolicola (strain 1448A / Race 6)): rutA, Pyrimidine monooxygenase RutA (Q48MQ4; by sequence model)
- Pseudomonas syringae pv. syringae (strain B728a): rutA, Pyrimidine monooxygenase RutA (Q4ZXR7; by sequence model)
- Rhizobium rhizogenes (strain K84 / ATCC BAA-868) (Agrobacterium radiobacter): rutA, Pyrimidine monooxygenase RutA (B9JLT9; by sequence model)
- Serratia proteamaculans (strain 568): rutA, Pyrimidine monooxygenase RutA (A8GCT6; by sequence model)
- Shigella dysenteriae serotype 1 (strain Sd197): rutA, Pyrimidine monooxygenase RutA (Q32HQ0; by sequence model)
- Shigella flexneri: rutA, Pyrimidine monooxygenase RutA (Q83LK6; by sequence model)
- Shigella flexneri serotype 5b (strain 8401): rutA, Pyrimidine monooxygenase RutA (Q0T622; by sequence model)
- Shigella flexneri serotype X (strain 2002017): rutA, Pyrimidine monooxygenase RutA (D2AC43; by sequence model)
- Stutzerimonas stutzeri (strain A1501) (Pseudomonas stutzeri): rutA, Pyrimidine monooxygenase RutA (A4VQH4; by sequence model)
- Variovorax paradoxus (strain S110): rutA, Pyrimidine monooxygenase RutA (C5CN79; by sequence model)
- Yersinia enterocolitica serotype O:8 / biotype 1B (strain NCTC 13174 / 8081): rutA, Pyrimidine monooxygenase RutA (A1JMY1; by sequence model)

Literature: PMID:28784589, PMID:20400551, PMID:28661684, PMID:20369853
